Organism: Rattus norvegicus
Source: PhosphoSitePlus regulatory sites

Modified sites with a known effect (4):
- S45 phosphorylation: PFLSSTIsPYYRQSL | domain Crystallin | process: apoptosis, inhibited | note: induces cytoprotection against C2-ceramide and staurosporine induced cell death | PMID 21615407
- S59 phosphorylation: LFRTVLDsGISELMT | process: apoptosis, inhibited | note: induces cytoprotection against C2-ceramide and staurosporine induced cell death | PMID 21615407
- S145 phosphorylation: HRRYRLPsNVDQSAL | domain HSP20 | process: apoptosis, inhibited | note: cytoprotective effect | PMID 22414529
- S171 phosphorylation: FSGPKVQsGLDAGHS | domain HSP20 | process: apoptosis, inhibited | note: cytoprotective effect | PMID 22414529

Protein: Cryaa (crystallin, alpha A)
Protein type: Chaperone; Heat shock protein
UniProt: P24623
